XB-ART-54212: Reactivation of larval keratin gene (krt62.L) in blastema epithelium during Xenopus froglet limb regeneration. PMID: 29079423
GO-CAM causal activity model. Organism: Xenopus laevis.
Gene products: fgf8.L, krt12.6.S, krt62.L

Steps, upstream to downstream:
1. activity of krt62.L [direct assay: PMID 29079423]
   is causally upstream of or within step 2 (limb bud formation) [direct assay: PMID 29079423]

2. limb bud formation
   occurs in: basement membrane [PMID 29079423]

3. activity of fgf8.L [direct assay: PMID 29079423]
   is causally upstream of or within step 4 (limb bud formation) [direct assay: PMID 29079423]

4. limb bud formation
   occurs in: basement membrane [PMID 29079423]

5. activity of krt12.6.S [direct assay: PMID 29079423]
   is causally upstream of or within step 6 (limb bud formation) [direct assay: PMID 29079423]

6. limb bud formation
   occurs in: basement membrane [PMID 29079423]